MNXR164185: L-proline--[L-prolyl-carrier protein] ligase

Reaction: an L-prolyl-[Bmp1 prolyl-carrier protein] (MNXM1089681) + diphosphate (MNXM11) + AMP (MNXM728294) = a holo-[Bmp1 prolyl-carrier protein] (MNXM1089764) + L-proline (MNXM114) + ATP (MNXM3)
Mass and charge balanced.
Compounds:
- an L-prolyl-[Bmp1 prolyl-carrier protein] (MNXM1089681; metacycM:Bmp1-L-proline), C19H33N4O9PS*2, charge 0, SMILES [*]N[C@@H](COP(=O)([O-])OCC(C)(C)[C@@H](O)C(=O)NCCC(=O)NCCSC(=O)[C@@H]1CCC[NH2+]1)C([*])=O
- diphosphate (MNXM11; chebi:33019), HO7P2, charge -3, SMILES [H]OP(=O)([O-])OP(=O)([O-])[O-]
- AMP (MNXM728294; chebi:456215), C10H12N5O7P, charge -2, SMILES NC1=NC=NC2=C1N=CN2[C@@H]1O[C@H](COP(=O)([O-])[O-])[C@@H](O)[C@H]1O
- a holo-[Bmp1 prolyl-carrier protein] (MNXM1089764; metacycM:Holo-Bmp1), C14H25N3O8PS*2, charge -1, SMILES [*]N[C@@H](COP(=O)([O-])OCC(C)(C)[C@@H](O)C(=O)NCCC(=O)NCCS)C([*])=O
- L-proline (MNXM114; chebi:60039), C5H9NO2, charge 0, SMILES O=C([O-])[C@@H]1CCC[NH2+]1
- ATP (MNXM3; chebi:30616), C10H12N5O13P3, charge -4, SMILES NC1=NC=NC2=C1N=CN2[C@@H]1O[C@H](COP(=O)([O-])OP(=O)([O-])OP(=O)([O-])[O-])[C@@H](O)[C@H]1O
EC numbers: 6.2.1.53 (L-proline--[L-prolyl-carrier protein] ligase)

The same reaction in each source database:
- MetaCyc RXN-19069: L-proline + a holo-[Bmp1 prolyl-carrier protein] + ATP => an L-prolyl-[Bmp1 prolyl-carrier protein] + AMP + diphosphate
